USP27X-DT (Homo sapiens): relations recorded in Comparative Toxicogenomics Database

USP27X-DT is affected by 17beta-estradiol [PMID 31614463]; benzo[a]pyrene [PMID 27901495]; butanal [PMID 26079696]; pentanal [PMID 26079696]; valproic acid [PMID 29154799].